Genes related to primary cilium development (based on CRISPR)
Organism: Homo sapiens. WikiPathways WP4536.
Classified as: transport pathway

The primary cilium is related Hedgehog signaling, embryonic and brain development. When it is dysregulated, it leads to ciliopathies. 
The genes in this pathway are related to several ciliary structures, which have been discovered with genome-wide CRISPR-mediated gene disruption.

How the pathway is wired:
- Kinesin-II (KIF3A, KIFAP3, KIF3B) leads to Kinesin II (dashed line)
- IFT dynein (DYNC2LI1, WDR60 (DYNC2I1), DYNLL1, TCTEX1D2 (DYNLT2B), WDR34 (DYNC2I2), DYNC2H1, DYNLT1) leads to Cytoplasmic dynein II (dashed line)
- BBSome (BBS2, BBS4, BBS5, BBS9, BBS7, BBS1, TTC8) leads to BBSome (dashed line)
- IFT-B (IFT88, IFT52, CLUAP1 (IFT38), IFT74, IFT27, IFT20, IFT80, IFT172, IFT81, TTC30B (IFT70B), IFT46, TRAF3IP1 (IFT54), TTC26 (IFT56), IFT57, HSPB11 (IFT25)) leads to IFT complex B (dashed line)
- IFT-A (WDR19, WDR35, TTC21B, IFT122, IFT140, TULP3, IFT43) leads to IFT complex A (dashed line)
- Transition zone (TMEM67, FAM92A (CIBAR1), MKS1, TMEM216, TCTN3, RPGRIP1L, CBY1, B9D1, TMEM107, TMEM17, BGD2, TMEM231, TCTN2, CC2D2A, TCTN1) leads to Y shaped link fiber (dashed line)

Members (103): RABL2A, BBS2, IFT88, EVC, IFT52, TXNDC15, IFT38, TMEM67, IFT74, IFT27, DYNC2LI1, IFT20, CDK20, IFT80, IFT172, CIBAR1, BBS10, MKS1, CEP83, TMEM216, CEP192, IFT81, IFT70B, IFT46, TCTN3, DYNC2I1, DYNLL1, IFT54, RPGRIP1L, CBY1, IFT56, CEP76, DYNLT2B, IFT57, B9D1, IFT25, KATNB1, TMEM107, DYNC2I2, TEDC2, KIF3A, TMEM17, TEDC1, DYNC2H1, DYNLT1, ARL3, ARL13B, BBS4, BBS5, BBS9, BBS7, BBS1, TTC8, MKKS, ARL6, LZTFL1, BBS12, KIFAP3, KIF3B, CILK1, RAB23, CEP104, ARMC9, INPP5E, TRAPPC11, TMEM231, TCTN2, CC2D2A, TCTN1, SCLT1, FBF1, EVC2, TTC23, EFCAB7, IQCE, WDR19, WDR35, TTC21B, IFT122, IFT140, TULP3, IFT43, FUZ, CEP20, CEP19, OFD1, CPLANE1, C2CD3, PIBF1, CPLANE2, TTBK2, TUBD1, CEP44, CEP120, CEP43, WDPCP, KIAA0753, TUBE1, CEP295, CEP162, MIB1, CEP97, SASS6

Diagram labels: Distal end of the basal body with transition fibers
References:
- Youn YH et al. (2018) Primary Cilia in Brain Development and Diseases. Am J Pathol. PMID 29030052
- Waters AM et al. (2011) Ciliopathies: an expanding disease spectrum. Pediatr Nephrol. PMID 21210154
- Breslow DK et al. (2018) A CRISPR-based screen for Hedgehog signaling provides insights into ciliary function and ciliopathies. Nat Genet. PMID 29459677